Organism: Microscilla marina ATCC 23134
Source: RegPrecise 3
Regulator type: Transcription factor
Size: 1 genes in 1 operons
Method: comparative genomics reconstruction; positions are relative to the first gene's start codon

Regulated operons:
Operon PF00282
  Sites: AACTGATAT-(22)-CTCTGTTTT at -103 (score 7.1); CTCTGTTTT-(22)-TTGTGTAAT at -72 (score 6.2)
  PF00282 (M23134_05127): Pyridoxal-dependent decarboxylase

Regulon: Cpin_4810 regulon
Biological process: Metabolite transport
Regulator family: GntR/MocR
Regulator locus tag: M23134_05128
Regulog: Cpin_4810 - Sphingobacteria
